Ubiquitination regulating the plant ABA signaling pathway
Interplay between the Ubiquitin Proteasome System and Ubiquitin-Mediated Autophagy in Plants. Tong Su, et al. Cells. 2020 Oct;9(10):2219. PMC7600366, F1

Schematic of ubiquitination regulating the plant ABA signaling pathway. Under normal conditions (left), the redundant ABA receptors PYL, PYR, and RCAR are ubiquitinated (orange circles) and degraded (dashed outline) by E3 ligases, such as DDA1-Clu4, RIFP1-Clu4, and PUB22/23. Kinase SnRK and transcription factors ABI5 and ABF also are degraded via the UPS, mediated by RING E3 KEG. Together, these result in the ABA pathway being inactivated in the absence of stress. During stress conditions (right), the ABA receptors are activated by the binding of ABA, whereby they then interact with PP2C to inhibit its activity. PP2C activity is also inhibited by the RING E3s RGLG1 and RGLG5 and degraded via the UPS. KEG also undergoes proteasome-dependent degradation dependent on its own ligase activity, resulting in stabilization of SnRK, ABI5, and ABF and activation of the ABA signaling pathway throughinduction of responsive gene expression.
